AMP biosynthesis via de novo pathway in Komagataella phaffii (strain GS115 / ATCC 20864) (Yeast) (Pichia pastoris)

Class: Purine metabolism

Sub-pathway: AMP from IMP
Step 1 of 2: Adenylosuccinate synthetase, gene PAS_chr4_0613, UniProt C4R8E8, EC 6.3.4.4
  IMP + L-aspartate + GTP = N(6)-(1,2-dicarboxyethyl)-AMP + GDP + phosphate + 2 H(+) [RHEA:15753]
  Cofactors: Mg(2+)
  Location: Cytoplasm
  Function: Plays an important role in the de novo pathway and in the salvage pathway of purine nucleotide biosynthesis. Catalyzes the first committed step in the biosynthesis of AMP from IMP (By similarity).
  Evidence for the pathway: by sequence model
